Heparin, Low-Molecular-Weight
organism not stated, Comparative Toxicogenomics Database, MeSH D006495

Interactions in context:
- Heparin, Low-Molecular-Weight inhibits the reaction [Heparin binds to APP protein] (PMID 9453569)
- Heparin, Low-Molecular-Weight inhibits the reaction [Heparin results in increased secretion of APP protein] (PMID 9453569)

Effects on cell and tissue processes:
- Heparin, Low-Molecular-Weight inhibits the reaction [TNF protein results in increased leukocyte tethering or rolling], in Muscles, Venules (PMID 11822782)
